an N-acyl-(4R)-4-hydroxysphinganine-1-phosphoinositol (cpd40200) in ModelSEED biochemistry

formula C25H48NO12PR, charge -1; SMILES *C(=O)N[C@@H](COP(=O)([O-])O[C@@H]1[C@H](O)[C@H](O)[C@@H](O)[C@H](O)[C@H]1O)[C@H](O)[C@H](O)CCCCCCCCCCCCCC

Synonyms: 1-[{[(2S,3S4R)-2-alkanamido-3,4-dihydroxyoctadecyloxy](hydroxy)phosphinato}oxy]-D-myo-inositol; Ins-1-P-Cer(t18:0)(1-); inositol phosphonatophytoceramide; inositol phosphophytoceramide; inositol phosphophytoceramide(1-)

ChEBI 64940

Formed in:
- Ceramide II + L-1-phosphatidyl-inositols <=> a 1,2-diacyl-sn-glycerol + an N-acyl-(4R)-4-hydroxysphinganine-1-phosphoinositol (rxn50192)
Consumed in:
- GDP-mannose + an N-acyl-(4R)-4-hydroxysphinganine-1-phosphoinositol <=> GDP + H+ + mannosylinositol phosphorylphytoceramide (rxn50414)
- H2O + an N-acyl-(4R)-4-hydroxysphinganine-1-phosphoinositol <=> H+ + Inositol 1-phosphate + Ceramide II (rxn53946)